1-O-alkyl-2-acyl-sn-glycerol (cpd39929) in ModelSEED biochemistry

formula C4H6O4R2, charge 0; SMILES *OC[C@H](CO)OC(*)=O

Synonyms: 1-O-alkyl-2-O-acyl-sn-glycerol; 1-alkyl-2-acyl-sn-glycerols

ChEBI 52595

Formed in:
- H2O + 1-O-alkyl-2-acyl-sn-glycero-3-phosphate <=> Phosphate + 1-O-alkyl-2-acyl-sn-glycerol (rxn50490)
- H2O + 1-O-alkyl-2,3-diacyl-sn-glycerol <=> Carboxylic acid + 1-O-alkyl-2-acyl-sn-glycerol (rxn51996)
Consumed in:
- CDPcholine + 1-O-alkyl-2-acyl-sn-glycerol <=> CMP + H+ + 1-O-alkyl-2-acyl-sn-glycero-3-phosphocholine (rxn50478)
- CDPethanolamine + 1-O-alkyl-2-acyl-sn-glycerol <=> CMP + H+ + 1-Alkyl-2-acylglycerophosphoethanolamine (rxn50479)
- 1-O-alkyl-2-acyl-sn-glycerol + an acyl-CoA <=> CoA + 1-O-alkyl-2,3-diacyl-sn-glycerol (rxn51164)
- ATP + 1-O-alkyl-2-acyl-sn-glycerol <=> ADP + H+ + 1-O-alkyl-2-acyl-sn-glycero-3-phosphate (rxn51849)